acot13 (ZFIN:ZDB-GENE-060503-437)
Organism: Danio rerio
Type: Gene Ontology causal activity model

Annotated activities:
- acot13 has long-chain fatty acyl-CoA hydrolase activity [PMID 26067557]